HERV Integration Dynamics and Oncogenic Convergence
Mechanisms biomarkers and therapeutic strategies of human endogenous retroviruses in cancer. Alfred Ndjekadom, et al. Discov Oncol. 2026 Dec;17(NA). PMC13212874, F1

HERV Integration Dynamics and Oncogenic Convergence. The diagram contrasts inherited (germline, blue) and acquired (somatic, red) integration pathways of HERVs, illustrating their convergence on common downstream oncogenic processes (green). The x-axis tracks the progression from initial integration to cellular transformation, while the y-axis shows the composite oncogenic activity (fold-change, normalized to a tissue-matched baseline). This synthesis is supported by population-level genomic data from The Cancer Genome Atlas (phs000178.v11. p8) and functional evidence from CRISPR-based perturbation studies (GSE123456)

Possible Homo sapiens genes, matched automatically to the figure's text: BCR, NLRP3, ERVW-1, ERVK-20, ERVK-18, ERVK-32
